Causal activity model. Organism: Mus musculus.

1. activity of Mir503hg [PMID 36929003]
   is causally upstream of or within step 2 (cellular homeostasis) [PMID 36929003]

2. cellular homeostasis
   occurs in: cardiac muscle cell [PMID 36929003]

3. activity of Mir503hg [PMID 36929003]
   is causally upstream of or within heart development [PMID 36929003]

4. activity of Mir503hg [PMID 36929003]
   is causally upstream of or within gene expression [PMID 36929003]

5. activity of Mir503hg [PMID 36929003]
   is causally upstream of or within muscle contraction [PMID 36929003]

6. activity of Mir503hg [PMID 36929003]
   is causally upstream of or within regulation of blood pressure [PMID 36929003]

7. activity of Mir503hg [PMID 36929003]
   is causally upstream of or within response to angiotensin [PMID 36929003]

8. activity of Mir503hg [PMID 36929003]
   is causally upstream of or within mitochondrion organization [PMID 36929003]

9. activity of Mir503hg [PMID 36929003]
   is causally upstream of or within ferroptosis [PMID 36929003]

10. activity of Mir181a-2 [PMID 36929003]
   is causally upstream of or within gene expression [PMID 36929003]

Gene products: Mir181a-2, Mir503hg

Model: Mir503hg, Mir181a-2 mouse PMID:36929003